MNXR158969: Isochenodeoxycholic acid ABC bile acid transporter

Reaction: Isochenodeoxycholic acid [side 1] + H(+) [side 2] + ADP [side 2] + phosphate [side 2] = Isochenodeoxycholic acid [side 2] + ATP [side 2] + H2O [side 2]
Mass and charge balanced. Transport between compartments.
Compounds:
- Isochenodeoxycholic acid (MNXM1093225; biggM:icdchol)
- H(+) (MNXM1; mnx:PROTON), H, charge 1, SMILES [H+]
- ADP (MNXM40333; chebi:456216), C10H12N5O10P2, charge -3, SMILES NC1=NC=NC2=C1N=CN2[C@@H]1O[C@H](COP(=O)([O-])OP(=O)([O-])[O-])[C@@H](O)[C@H]1O
- phosphate (MNXM9; chebi:43474), HO4P, charge -2, SMILES [H]OP(=O)([O-])[O-]
- ATP (MNXM3; chebi:30616), C10H12N5O13P3, charge -4, SMILES NC1=NC=NC2=C1N=CN2[C@@H]1O[C@H](COP(=O)([O-])OP(=O)([O-])OP(=O)([O-])[O-])[C@@H](O)[C@H]1O
- H2O (WATER; mnx:WATER), H2O, charge 0, SMILES [H]O[H]

The same reaction in each source database:
- BiGG ICDCHOLabc (Isochenodeoxycholic acid ABC bile acid transporter): ADP C10H12N5O10P2 [cytosol] + H+ [cytosol] + Phosphate [cytosol] + Isochenodeoxycholic acid; 3beta,7alpha-Dihydroxy-5beta-cholanic acid [extracellular] = ATP C10H12N5O13P3 [cytosol] + H2O H2O [cytosol] + Isochenodeoxycholic acid; 3beta,7alpha-Dihydroxy-5beta-cholanic acid [cytosol]
